SPIC: pathway-derived functional interactions
Reactome functional interaction network. Organism: Homo sapiens.

- SPIC is acted on by [catalysis] MAPK15, MAPK3, MAPK6, MAPK7.